Compound: Integerrenine
KEGG compound C10005

Properties
* Formula: C31H42N4O4
* Exact mass: 534.3206
* Mol weight: 534.69

Cross-references
* CAS: 18067-39-5
* PubChem: 12191
* ChEBI: 5933
* KNApSAcK: C00002000
* J-GLOBAL: J123.122G
